Candidate Homo sapiens genes, from OCR of the figure and alias matching: IL10, IL4, TP53, BAX, IFNG, IL6, BCL2, MT-CO2, CTNNB1

Caption: Activity of probiotics, synbiotics and postbiotics. (A). Integrative scheme of probiotic and synbiotic activity. They inhibit the growth of pathogenic microorganisms which cause colitis and colon cancer, regulate intestinal transit, determine the secretion of anti-inflammatory and pro-apoptotic molecules, reduce intestinal inflammation, produce short-chain fatty acids with anti-tumor effects and show a synergistic effect with anti-tumor drugs, inhibit the secretion of pro-tumor molecules (TNF alpha, IFN gamma, IL1beta, IL6, IL8, INOS, COX2, BCL2, BCLXL), contribute to the multiplication of beneficial microorganisms, which improve the metabolism of obese people and those with type 2 diabetes, and contribute to restoring the barrier function of the intestine by restoring tight junctions. (B). Activity of postbiotic products. The effects of relieving symptoms of irritable bowel syndrome, improving intestinal function and regulating the metabolism of obese and overweight people, are present at a systemic level, the fourth, relating to the reduction of inflammation, is produced at a local level and the others are observed in vitro, on different cell lines. Unless one postbiotic that induces activation of the Wnt/beta-catenin signaling pathway (this is a signaling pathway with a dual role and which can inhibit tumor development), all other arrows indicate tumor suppressive activity, either through apoptosis, cytotoxicity or both effects. Each cell type category is marked by a specific color: with purple, cervical cancer cell line HeLa; with pink-brown, colorectal cancer cell lines HCT-116, Caco-2, HCT-8, HT-29, DLD-1 and WiDr; with magenta, gastric cancer cell line HGC-27; with red, breast cancer cell lines MCF-7, ZR-75-1 and MDA-MB-23; with blue, long carcinoma cell lines A549 and CaSki; and with orange, skin cancer cell line A375
Paper: Microbiome and cancer: from mechanistic implications in disease progression and treatment to development of novel antitumoral strategies. Marian Constantin, et al. Front Immunol. 2024;15(NA). PMC11074409, F2
Pathway figure: Activity of probiotics, synbiotics and postbiotics
